12-KETE (cpd10504) in ModelSEED biochemistry

formula C20H29O3, charge -1, mass 317.0; SMILES CCCCC/C=C\CC(=O)/C=C/C=C\C/C=C\CCCC(=O)[O-]; InChIKey GURBRQGDZZKITB-VXBMJZGYSA-M

Synonyms: (5Z,8Z,10E,14Z)-12-Oxoeicosa-5,8,10,14-tetraenoic acid; (5Z,8Z,10E,14Z)-12-Oxoicosa-5,8,10,14-tetraenoic acid; (5Z,8Z,10E,14Z)-12-oxoicosa-5,8,10,14-tetraenoate; 12-OxoETE; 12-oxo-(5Z,8Z,10E,14Z)-eicosatetraenoate; 12-oxo-ETE; 12-oxo-ETE = (5Z,8Z,10E,14Z)-12-oxoicosa-5,8,10,14-tetraenoate; 5Z,8Z,10E,14Z)-12-oxoicosa-5,8,10,14-tetraenoate

KEGG C14807; MetaCyc CPD-15851; ChEBI 75231

Formed in:
- 12(R)-HPETE => H2O + 12-KETE (rxn44524, EC 4.2.1.152)
- 12(S)-HPETE => H2O + 12-KETE (rxn46147)
- NADP + 12(S)-HETE <=> NADPH + H+ + 12-KETE (rxn59805)